Organism: Homo sapiens
Source: PhosphoSitePlus regulatory sites

Modified sites with a known effect (1):
- Y99 phosphorylation: PARPDITyQEPQGTQ | process: transcription, inhibited | note: induces mitochondrial respiration | PMID 33257573

Protein: CHCHD2 (coiled-coil-helix-coiled-coil-helix domain containing 2)
Protein type: Mitochondrial
UniProt: Q9Y6H1
